Organism: Rhizobium meliloti (strain 1021) (Ensifer meliloti) (Sinorhizobium meliloti)

Member: Acyl carrier protein AcpXL, gene acpXL (R01942), UniProt Q92P51
  Location: Cytoplasm
  Function: Carrier of the growing fatty acid chain in fatty acid biosynthesis. Is involved in the transfer of long hydroxylated fatty acids to lipid A (By similarity).

Pathway: KDO(2)-lipid A biosynthesis (glycolipid biosynthesis) in Rhizobium meliloti (strain 1021) (Ensifer meliloti) (Sinorhizobium meliloti).
